MNXR181552: alcohol dehydrogenase [NAD(P)+]

Reaction: H(+) (MNXM1) + levopimaradienal (MNXM734867) + NADPH (MNXM738702) = NADP(+) (MNXM5) + abieta-7,13-dien-18-ol (MNXM731892)
Mass and charge balanced.
Compounds:
- H(+) (MNXM1; mnx:PROTON), H, charge 1, SMILES [H+]
- levopimaradienal (MNXM734867; metacycM:CPD-8707), C20H30O, charge 0, SMILES CC(C)C1=CC[C@H]2C(=C1)CCC1[C@]2(C)CCC[C@@]1(C)C=O
- NADPH (MNXM738702; chebi:57783), C21H26N7O17P3, charge -4, SMILES NC(=O)C1=CN([C@@H]2O[C@H](COP(=O)([O-])OP(=O)([O-])OC[C@H]3O[C@@H](N4C=NC5=C4N=CN=C5N)[C@H](OP(=O)([O-])[O-])[C@@H]3O)[C@@H](O)[C@H]2O)C=CC1
- NADP(+) (MNXM5; chebi:58349), C21H25N7O17P3, charge -3, SMILES NC(=O)C1=CC=C[N+]([C@@H]2O[C@H](COP(=O)([O-])OP(=O)([O-])OC[C@H]3O[C@@H](N4C=NC5=C4N=CN=C5N)[C@H](OP(=O)([O-])[O-])[C@@H]3O)[C@@H](O)[C@H]2O)=C1
- abieta-7,13-dien-18-ol (MNXM731892; chebi:29510), C20H32O, charge 0, SMILES CC(C)C1=CC2=CC[C@H]3[C@](C)(CO)CCC[C@]3(C)[C@H]2CC1
EC numbers: 1.1.1.71 (alcohol dehydrogenase [NAD(P)(+)])

The same reaction in each source database:
- ModelSEED rxn36226 (alcohol dehydrogenase [NAD(P)+]; ALCOHOL-DEHYDROGENASE-NADP+-RXN.c.metaexp.CPD-8691_CPD-8707_NADP_NADPH; alcohol dehydrogenase [NAD(P)]; alcohol:NAD(P)+ oxidoreductase; aldehyde reductase (NADPH/NADH); retinal reductase): NADP + Abietol = NADPH + H+ + levopimaradienal
